Pathway figure: Simplified Overview of TLR Signaling
Paper: Toll-Like Receptors in Ocular Surface Disease. Rachel L. Redfern, et al. Exp Eye Res. ;90(6):679-687. PMC2905230, F1
Text mining of the figure suggests these Homo sapiens genes: TLR4, CD14, IRAK4, IRF3, IRF7, IRAK1, IRF5

Caption: Simplified Overview of TLR Signaling. Cell surface TLR2, 4 and 5 recognize bacterial PAMPs lipoproteins, LPS and flagellin respectively, whereas intracellular TLR3, 7/8, and 9 recognize microbial dsRNA, ssRNA and unmethlylated CpG motifs respectively from either replicating or infecting viruses or bacteria in the endosome of the cell. The activation of TLRs initiates a MyD88-dependent (all TLRs except TLR3) or TRIF-dependent (TLR3 and TLR4) pathway. The MyD88-dependent pathway utilizes adapter molecule TIRAP (except TLR7, 8 and 9) leading to IRAK-4 and IRAK-1 recruitment, activated IRAK-4 phosphorylates IRAK-1 which ultimately leads to the activation of transcription factors AP-1, NFκB and IRF-5. TLR3 and TLR4 signal via a MyD88-independent pathway that is mediated via the adaptor protein, TRIF, which leads to the activation of transcription factors IRF-3 and IRF-7 that induce the expression of type I IFN genes.
